Causal activity model. Organism: Mus musculus.

1. activity of Abcg2 [mutant phenotype: PMID 17229149]
   occurs in: vesicle [PMID 17229149]
   is causally upstream of or within cGMP transport [mutant phenotype: PMID 17229149]

2. activity of Abcc4 [mutant phenotype: PMID 17229149]
   occurs in: erythrocyte [PMID 17229149]
   is causally upstream of or within cGMP transport [mutant phenotype: PMID 17229149]

3. activity of Abcg2 [mutant phenotype: PMID 17229149]
   occurs in: erythrocyte [PMID 17229149]
   is causally upstream of or within cGMP transport [mutant phenotype: PMID 17229149]

4. activity of Abcc4 [mutant phenotype: PMID 17229149]
   occurs in: vesicle [PMID 17229149]
   is causally upstream of or within cGMP transport [mutant phenotype: PMID 17229149]
Other statements:
- Abcc4
- Abcg2
- cGMP transport
- erythrocyte
- molecular_function
- vesicle

Gene products: Abcc4, Abcg2

Model: Abcg2, Abcc4 mouse PMID:17229149